Unassigned in Escherichia coli 536
Subsystem of iECP_1309, a genome-scale metabolic model of Escherichia coli 536. It holds 27 reactions and 33 genes.

1. Aconitate isomerase (spontaneous), EC 5.3.3.7
   Trans-Aconitate ⇌ Cis-Aconitate  (cytosol)
   Genes: none (spontaneous)
   Rhea 17266, 17268; KEGG R02244; MetaNetX MNXR95382

2. Trans-aconitate methyltransferase, EC 2.1.1.144
   Trans-Aconitate + S-Adenosyl-L-methionine → E-3-carboxy-2-pentenedioate 6-methyl ester + S-Adenosyl-L-homocysteine  (cytosol)
   Genes: ECP_1503
   Rhea 14971, 14970; KEGG R05763; MetaNetX MNXR95383

3. Apolipoprotein N-acyltransferase (phosphatidylethanolamine, periplasm)
   Applipoprotein + Phosphatidylethanolamine (dihexadecanoyl, n-C16:0) → 2-Acyl-sn-glycero-3-phosphoethanolamine (n-C16:0) + Lipoprotein  (periplasm)
   Genes: ECP_0680 and ECP_1624
   MetaNetX MNXR95782

4. Apolipoprotein N-acyltransferase (phosphatidylglycerol, periplasm)
   Applipoprotein + Phosphatidylglycerol (dihexadecanoyl, n-C16:0) → 2-Acyl-sn-glycero-3-phosphoglycerol (n-C16:0) + Lipoprotein  (periplasm)
   Genes: ECP_0680 and ECP_1624
   MetaNetX MNXR95784

5. Carbamate kinase, EC 2.7.2.2
   ATP + CO2 + Ammonium ⇌ ADP + Carbamoyl phosphate + 2 H+  (cytosol)
   Genes: ECP_0581 or ECP_0399 or ECP_2868
   Rhea 10154, 10152; KEGG R00150; MetaNetX MNXR96482

6. Choline dehydrogenase, EC 1.1.1.1
   Choline + Nicotinamide adenine dinucleotide → Betaine aldehyde + H+ + Nicotinamide adenine dinucleotide - reduced  (cytosol)
   Genes: ECP_0386
   Rhea 33054, 33052; KEGG R08557; MetaNetX MNXR96697

7. Betaine-aldehyde dehydrogenase, EC 1.2.1.8
   Betaine aldehyde + H2O + Nicotinamide adenine dinucleotide → Glycine betaine + 2 H+ + Nicotinamide adenine dinucleotide - reduced  (cytosol)
   Genes: ECP_0387
   Rhea 15305, 15306; KEGG R02565; MetaNetX MNXR96237

8. Betaine-aldehyde dehydrogenase, EC 1.2.1.8
   Betaine aldehyde + H2O + Nicotinamide adenine dinucleotide phosphate → Glycine betaine + 2 H+ + Nicotinamide adenine dinucleotide phosphate - reduced  (cytosol)
   Genes: ECP_0387
   Rhea 30070, 30069; KEGG R02566; MetaNetX MNXR96238

9. Catalase, EC 1.11.1.21, 1.11.1.6
   2 Hydrogen peroxide → 2 H2O + O2  (cytosol)
   Genes: ECP_1678 or ECP_4156
   Rhea 20309, 20310; KEGG R00009; MetaNetX MNXR96455 Closed in the default model.

10. Cyanide sulfurtransferase, EC 2.8.1.1
   Hydrogen cyanide + Thiosulfate → H+ + Sulfite + Thiocyanate  (cytosol)
   Genes: ECP_3510
   Rhea 16883, 16884; KEGG R01931; MetaNetX MNXR138187

11. DsbA protein reoxidation reaction (aerobic)
   Periplasmic protein disulfide isomerase I (reduced) [periplasm] + Ubiquinone-8 [cytosol] → Periplasmic protein disulfide isomerase I (oxidized) [periplasm] + Ubiquinol-8 [cytosol]
   Genes: ECP_4070 and ECP_1228
   MetaNetX MNXR97791

12. DsbA protein reoxidation reaction (anaerobic)
   Periplasmic protein disulfide isomerase I (reduced) [periplasm] + Menaquinone 8 [cytosol] → Periplasmic protein disulfide isomerase I (oxidized) [periplasm] + Menaquinol 8 [cytosol]
   Genes: ECP_4070 and ECP_1228
   MetaNetX MNXR97792

13. DsbC:glutathione thiotransferase
   Protein disulfide isomerase II (oxidized) + 2 Reduced glutathione → Protein disulfide isomerase II (reduced) + Oxidized glutathione  (periplasm)
   Genes: ECP_2886
   MetaNetX MNXR97793

14. DsbD reductase
   Fused thiol:disulfide interchange protein (oxidized) + Reduced thioredoxin → Fused thiol:disulfide interchange protein (reduced) + Oxidized thioredoxin  (cytosol)
   Genes: (ECP_4380 and ECP_2584) or (ECP_4380 and ECP_3973)
   MetaNetX MNXR97794

15. DsbG:glutathione thiotransferase
   Periplasmic disulfide isomerase/thiol-disulphide oxidase (oxidized) + 2 Reduced glutathione → Periplasmic disulfide isomerase/thiol-disulphide oxidase (reduced) + Oxidized glutathione  (periplasm)
   Genes: ECP_0637
   MetaNetX MNXR97795

16. Flavodoxin reductase (NADPH)
   2 Flavodoxin semi oxidized + Nicotinamide adenine dinucleotide phosphate - reduced → 2 Flavodoxin reduced + H+ + Nicotinamide adenine dinucleotide phosphate  (cytosol)
   Genes: (ECP_0705 and ECP_4133) or (ECP_2888 and ECP_4133)
   MetaNetX MNXR99599

17. Glutaredoxin reductase, EC 1.8.4.2
   Glutaredoxin (oxidized) + 2 Reduced glutathione → Glutaredoxin (reduced) + Oxidized glutathione  (cytosol)
   Genes: ECP_1056 or ECP_3711 or ECP_1599 or ECP_0863
   MetaNetX MNXR100431

18. Glutathione peridoxase, EC 1.11.1.9
   2 Reduced glutathione + Hydrogen peroxide → Oxidized glutathione + 2 H2O  (cytosol)
   Genes: ECP_1658
   Rhea 16833, 16836; KEGG R00274; MetaNetX MNXR100446

19. HCO3 equilibration reaction, EC 4.2.1.1
   CO2 + H2O ⇌ H+ + Bicarbonate  (cytosol)
   Genes: ECP_0134
   Rhea 10749, 10748; KEGG R10092, R00132; MetaNetX MNXR100482

20. Oxamate transcarbamoylase, EC 2.1.3.5
   Oxalureate + Phosphate → Carbamoyl phosphate + Oxamate  (cytosol)
   Rhea 22986, 22985; KEGG R02937; MetaNetX MNXR102236

21. Phosphonate hydrogenase (periplasm)
   H2O + Phosphonate → Hydrogen + Phosphate  (periplasm)
   Genes: ECP_0442
   Rhea 29453, 29454; MetaNetX MNXR103149

22. Superoxide dismutase, EC 1.15.1.1
   2 H+ + 2 Superoxide anion → Hydrogen peroxide + O2  (cytosol)
   Genes: ECP_4118 or ECP_1601
   Rhea 20696, 20699; KEGG R00275; MetaNetX MNXR104498 Closed in the default model.

23. Superoxide dismutase, EC 1.15.1.1
   2 H+ + 2 Superoxide anion → Hydrogen peroxide + O2  (periplasm)
   Genes: ECP_1592
   Rhea 20696, 20699; KEGG R00275; MetaNetX MNXR104498 Closed in the default model.

24. Selenophosphate synthase, EC 2.7.9.3
   ATP + H2O + Selenide → AMP + Phosphate + Selenophosphate  (cytosol)
   Genes: ECP_1712
   Rhea 18740, 18739; KEGG R03595; MetaNetX MNXR104322

25. Hydrogen peroxide reductase (thioredoxin), EC 1.11.1.15, 1.11.1.16
   Hydrogen peroxide + Reduced thioredoxin → 2 H2O + Oxidized thioredoxin  (cytosol)
   Genes: (ECP_2494 and ECP_3973) or (ECP_2494 and ECP_2584) or ECP_1658
   MetaNetX MNXR104815

26. Uricase, EC 1.7.3.3
   2 H2O + O2 + Urate → Allantoin + CO2 + Hydrogen peroxide  (cytosol)
   Rhea 30654, 30652; MetaNetX MNXR105159

27. Flavodoxin reductase (NADPH), EC 1.19.1.1
   Flavodoxin (oxidized) - obsolete + H+ + Nicotinamide adenine dinucleotide phosphate - reduced → Flavodoxin (reduced) - obsolete + Nicotinamide adenine dinucleotide phosphate  (cytosol)
   Genes: (ECP_0705 and ECP_4133) or (ECP_2888 and ECP_4133)
   KEGG R11485; MetaNetX MNXR99598

Genes: ECP_1503, ECP_0680, ECP_1624, ECP_0581, ECP_0399, ECP_2868, ECP_0387, ECP_0386, ECP_1678, ECP_4156, ECP_3510, ECP_4070, ECP_1228, ECP_2886, ECP_4380, ECP_2584, ECP_3973, ECP_0637, ECP_0705, ECP_4133, ECP_2888, ECP_1056, ECP_3711, ECP_1599, ECP_0863, ECP_1658, ECP_0134, ECP_0442, ECP_4118, ECP_1601, ECP_1592, ECP_1712, ECP_2494